The AAA-ATPase, Bcs1 (Bcs1) Family (TC 9.A.62)
==============================================

Transporter Classification Database family. Class 9: Incompletely Characterized Transport Systems; subclass 9.A: Recognized transporters of unknown biochemical mechanism.

The mitochondrial AAA-ATPase, Bcs1, mediates topogenesis of the Rieske protein, Rip1, a component of respiratory chains in bacteria, mitochondria, and chloroplasts (Wagener et al., 2011). The oligomeric AAA-ATPase Bcs1 is involved in export of the folded Fe-S domain of Rip1 across the inner membrane and insertion of its transmembrane segment into an assembly intermediate of the cytochrome bc1 complex. Structural elements in Rip1 are required for recognition and export by as well as ATP-dependent lateral release from the AAA-ATPase. In bacteria and chloroplasts Rip1 uses the Tat machinery for topogenesis; however, mitochondria have lost this machinery during evolution and a member of the AAA-ATPase family has taken over its function (Wagener et al., 2011). Mutations in Bcs1 lead to different properties of the protein and different disease-related symptoms (Wagener and Neupert 2012).